Curated chemical-gene interactions, Comparative Toxicogenomics Database
Organism: organism not stated

Interactions in context:
- the compound inhibits the reaction [SNCA protein binds to SNCA protein] (PMID 18164319)

Compound: sulindac sulfide (MeSH C025462)
